PITPNC1 (phosphatidylinositol transfer protein cytoplasmic 1)
Homo sapiens, PhosphoSitePlus regulatory sites

Protein type: Lipid-binding
UniProt: Q9UKF7

Modified sites with a known effect (2):
- S274 phosphorylation: SVRSAPSsAPSTPLS | function: activity, induced; protein stabilization; molecular association, regulation | protein binding: 14-3-3 beta (induced); 14-3-3 epsilon (induced) | PMID 21728994; 26977884
- S299 phosphorylation: KDRPRKKsAPETLTL | function: activity, induced; protein stabilization; molecular association, regulation | protein binding: 14-3-3 beta (induced); 14-3-3 epsilon (induced) | PMID 21728994; 26977884
